MED1+MED10+MED11+MED14+MED15+MED16+MED17+MED18+MED19+MED20+MED21+MED22+MED23+MED24+MED25+MED26+MED27+MED28+MED29+MED30+MED31+MED4+MED6+MED7+MED8+MED9
Organism: Homo sapiens
Identifier: complex of A0JLT2_O43513_O60244_O75448_O75586_O95402_Q13503_Q15528_Q15648_Q6P2C8_Q71SY5_Q96G25_Q96HR3_Q96RN5_Q9BTT4_Q9BUE0_Q9H204_Q9H944_Q9NPJ6_Q9NVC6_Q9NWA0_Q9NX70_Q9P086_Q9ULK4_Q9Y2X0_Q9Y3C7

Regulation collected from pathway and interaction resources:
CCNC+CDK8+MED12+MED13+MED13L complex inhibits MED1+MED10+MED11+MED14+MED15+MED16+MED17+MED18+MED19+MED20+MED21+MED22+MED23+MED24+MED25+MED26+MED27+MED28+MED29+MED30+MED31+MED4+MED6+MED7+MED8+MED9 [SIGNOR; PMID 23563140]

Intercellular roles and location: intracellular